CPD-15660 (cpd37112) in ModelSEED biochemistry

formula C26H40N7O18P3S, charge -4; SMILES CCC(O)CC(=O)SCCNC(=O)CCNC(=O)[C@H](O)C(C)(C)COP(=O)([O-])OP(=O)([O-])OC[C@H]1O[C@@H](n2cnc3c(N)ncnc32)[C@H](O)[C@@H]1OP(=O)([O-])[O-]; InChIKey YYGYPCRWZMLSGK-XMWLYHNJSA-J

Synonyms: 3-hydroxypentanoyl-CoA

MetaCyc CPD-15660

Formed in:
- H2O + 4-(phosphooxy)pentanoyl-CoA => Phosphate + CPD-15660 (rxn44974, EC 5.4.4.M2)
- H2O + NAD + O2 + CoA + 3-hydroxy-heptanoyl-CoA => NADH + Acetyl-CoA + H2O2 + H+ + CPD-15660 (rxn46007)